MNXR185245: reaction in the MetaNetX namespace

Reaction: 9(10)-EpODE + Flavin + H2O = (9Z,12Z,15Z)-octadecatrienoate + Reduced flavin + O2
Not balanced or not checked.
Compounds:
- 9(10)-EpODE (MNXM10465; chebi:88441), C18H30O3, charge 0, SMILES CC/C=C\C/C=C\CC1OC1CCCCCCCC(=O)O
- Flavin (MNXM729101; seedM:cpd11630), C12H9N4O2*, charge 0, SMILES [*]N1C2=CC(C)=C(C)C=C2N=C2C(=O)NC(=O)N=C21
- H2O (WATER; mnx:WATER), H2O, charge 0, SMILES [H]O[H]
- (9Z,12Z,15Z)-octadecatrienoate (MNXM1108303; chebi:32387), C18H29O2, charge -1, SMILES CC/C=C\C/C=C\C/C=C\CCCCCCCC(=O)[O-]
- Reduced flavin (MNXM728242; seedM:cpd21035), C12H11N4O2*, charge 0, SMILES [*]N1C2=CC(C)=C(C)C=C2NC2C(=O)NC(=O)N=C21
- O2 (MNXM735438; chebi:15379), O2, charge 0, SMILES O=O
EC numbers: 1.14.14.M33

The same reaction in each source database:
- ModelSEED rxn43577: O2 + Linolenate + Reduced flavin = H2O + H+ + Flavin + 9,10-epoxyoctadeca-12,15-dienoate
